# The Plant Cycltide (Cyclotide) Family (TC 1.A.118)

Transporter Classification Database family. Class 1: Channels/Pores; subclass 1.A: α-Type Channels.

The Plant Cyclotide (Cyclotide) Family

Cyclotides (Craik et al. 1999) are topologically unique plant proteins that are exceptionally stable. They comprise approximately 30 amino acids arranged in a head-to-tail cyclized peptide backbone that additionally is restrained by a cystine knot motif. The cystine knot is built from two disulfide bonds, and their connecting backbone segments form an internal ring in the structure that is threaded by a third disulfide bond to form an interlocked and cross-braced structure. Superimposed on this cystine knot core are a β-sheet and a series of turns displaying surface-exposed loops (Poth et al. 2011).

Cyclotides have a diversity of peptide sequences in their backbone loops and have a broad range of biological activities, including uterotonic, anti-HIV, antimicrobial (Tam et al. 1999), and anticancer activities (Svangård et al. 2007). Accordingly, they are of great interest for pharmaceutical applications. Some plants from which they are derived are used in indigenous medicines, including kalata-kalata, a tea from the plant Oldenlandia affinis, which is used for accelerating childbirth in Africa and contains the prototypic cyclotide kalata B1, kB1 (Henriques et al. 2011). This ethnobotanical use and recent biophysical studies illustrate the remarkable stability of cyclotides; i.e., they survive boiling and ingestion, observations unprecedented for conventional peptides. Their exceptional stability has led to their use as templates in peptide-based drug design applications, where the grafting of bioactive peptide sequences into a cyclotide framework offers a new approach to stabilize peptide-based therapeutics, thereby overcoming one of the major limitations of peptides as drugs.

The natural function of cyclotides appears to be in plant defense, based on their pesticidal activities, including insecticidal, nematocidal, and molluscicidal activities. These activities appear to be mediated by selective membrane binding and disruption (Barbeta et al. 2008; Huang et al. 2009) that occurs as a result of cyclotides having a surface-exposed patch of hydrophobic residues. Individual plants typically contain dozens of cyclotides, expressed in multiple tissues, including flowers, leaf, and seeds, leading to their description as a natural combinatorial template. Plants presumably use this combinatorial strategy to target multiple pests or to reduce the possibility of an individual pest species developing resistance to the protective cyclotide armory. More than 170 cyclotides have been sequenced, although it is estimated that the family probably comprises around 50,000 members, making it a particularly large family of plant proteins (Gruber et al. 2008).

Cyclotides have been found in the Rubiaceae (coffee), Violaceae (violet), Cucurlitaceae (Cucurbit or gourd) and Fabaceae (legume) families. The stability of cyclic peptides in harsh biological milieu may be responsible for their multiple biosynthetic pathways. These proteins form structurally conserved alpha-helical motifs (Dutton et al. 2004) and insert into phospholipid bilayeres to form pores and destabilize the membrane (Wang et al. 2012).